A KEGG ortholog group

Pathways:
Homologous recombination (map03440)

Diseases:
Immunodeficiency associated with DNA repair defects (H00094)

Functional classification:
KEGG Orthology (KO) > Brite Hierarchies > Protein families: genetic information processing > DNA repair and recombination proteins
DNA repair and recombination proteins > Eukaryotic type > DSBR (double strand breaks repair) > HR (homologous recombination) > SMC5-SMC6 complex

This ortholog is non-structural maintenance of chromosomes element 3.
KEGG ortholog K22823
Symbol: NSMCE3, NSE3

Genes in model organisms:
Homo sapiens (human): NSMCE3
Mus musculus (house mouse): Nsmce3, Nscme3l
Drosophila melanogaster (fruit fly): MAGE
Saccharomyces cerevisiae (budding yeast): NSE3
Rattus norvegicus (rat): Mageb10, Nsmce3
Danio rerio (zebrafish): ndnl2

References:
Taylor EM et al. Identification of the proteins, including MAGEG1, that make up the human SMC5-6 protein complex. Mol Cell Biol 28:1197-206 (2008) doi:10.1128/MCB.00767-07
Hu B et al. Qri2/Nse4, a component of the essential Smc5/6 DNA repair complex. Mol Microbiol 55:1735-50 (2005) doi:10.1111/j.1365-2958.2005.04531.x
